Phospholipid metabolism in Bacillus cytotoxicus (strain DSM 22905 / CIP 110041 / 391-98 / NVH 391-98)

Class: Lipid metabolism

Member: Phosphate acyltransferase, gene plsX (Bcer98_2505), UniProt A7GRI3, EC 2.3.1.274
  a fatty acyl-[ACP] + phosphate = an acyl phosphate + holo-[ACP] [RHEA:42292]
  Location: Cytoplasm
  Function: Catalyzes the reversible formation of acyl-phosphate (acyl-PO(4)) from acyl-[acyl-carrier-protein] (acyl-ACP). This enzyme utilizes acyl-ACP as fatty acyl donor, but not acyl-CoA.
  Evidence for the pathway: by sequence model
Member: Glycerol-3-phosphate acyltransferase, gene plsY (Bcer98_2253), UniProt A7GQU4, EC 2.3.1.275
  an acyl phosphate + sn-glycerol 3-phosphate = a 1-acyl-sn-glycero-3-phosphate + phosphate [RHEA:34075]
  Location: Cell membrane; Multi-pass membrane protein
  Evidence for the pathway: by sequence model
